EC 3.4.23.4: chymosin (BRENDA) (part 2 of 3)
Reaction: Broad specificity similar to that of pepsin A. Clots milk by cleavage of a single Ser-Phe105-/-Met-Ala bond in kappa-chain of casein

Metals and ions:
- Cu2+, Mn2+, and Co2+ ions have no effect on the enzyme activity; Rhizopus microsporus [Sun 2014]
- Ca2+ (1 mM increases the milk clotting activity by 21.8%); Rhizopus microsporus [Sun 2014]
- Ca2+ (100 mM used in assay conditions); Bos taurus [Wei 2016]
- Ca2+ (40 mM used in milk-clotting assay); Bos grunniens [Ersoez 2019]
- Ca2+ (maximum milk clotting activity is detected with 20-40 mM Ca2+); Camelus dromedarius [Wang 2015]
- Ca2+ (stimulation of milk clotting activity); Bos taurus [Kawaguchi 1987]
- Cr3+ (1 mM increases the milk clotting activity by 15.1%); Rhizopus microsporus [Sun 2014]
- Mg2+ (1 mM increases the milk clotting activity by 20.1%); Rhizopus microsporus [Sun 2014]
- Zn2+ (1 mM increases the milk clotting activity by 12%); Rhizopus microsporus [Sun 2014]

Activators (+):
- introduction of Mg2+, Zn2+, Co2+, Ba2+, Fe2+, Mn2+, Ca2+, and Cu2+ into milk activates the coagulation ability of moose chymosin; Alces alces alces [Balabova 2023]
- when subjected to a low pH, recombinant prochymosin is converted into mature and active chymosin; Camelus dromedarius [Wang 2015]
- Ba2+ (highly activating); Alces alces alces [Balabova 2023]
- Ca2+ (activates, dependence of milk-clotting activity on the concentration of calcium chloride. Ca2+ partially shields the negative charge of the C-terminal regions of kappa-casein, which form a hair layer on the surface of casein micelles. As a result, the Phe105-Met106 bond becomes more accessible to attack from the milk-clotting enzyme. Second, Ca2+ is involved in the formation of ionic bridges between destabilized micelles, which accelerates their aggregation and the formation of a milk clot. The addition of CaCl2 is widely used in the cheese making to improve the technological properties of rennet-lean milk); Alces alces alces [Balabova 2023]
- Co2+ (activates); Alces alces alces [Balabova 2023]
- Cu2+ (slightly activating); Alces alces alces [Balabova 2023]
- Fe2+ (highly activating); Alces alces alces [Balabova 2023]
- His-Pro-His-Pro-His-NH2 (stimulation, part of kappa-casein); Bos taurus [Gustchina 1996]
- kappa-casein (a HPHPH sequence in the P8-P4 residues of the natural substrate kappa-casein acts as the allosteric activator of the enzyme); Bos taurus [Ansari 2016]
- Mg2+ (activates); Alces alces alces [Balabova 2023]
- Mn2+ (highly activating); Alces alces alces [Balabova 2023]
- Zn2+ (activates); Alces alces alces [Balabova 2023]

Inhibitors (-):
- phenylmethylsulfonyl fluoride does not affect the enzyme activity; Rhizopus microsporus [Sun 2014]
- 1-2-epoxy-3(p-nitrophenoxy)propane; Bos taurus [Chang 1974]
- alpha2-Macroglobulin; Capra hircus, Equus caballus, Homo sapiens, Oryctolagus cuniculus, Ovis aries, Sus scrofa [Akaeda 1971]
- Blood serum (porcine and particularly equine serum impairs the coagulation of milk by chymosin, the inhibitor(s) may be heat labile, alpha2-macroglobulin may be the inhibitory substance); Bos taurus [Huppertz 2006]
- Ca2+ (Ca2+ inhibits milk-clotting activity (about 35% residual activity at 5 mM)); Bos taurus [Belenkaya 2018]
- Ca2+ (Ca2+ inhibits milk-clotting activity (about 50% residual activity at 5 mM)); Vicugna pacos [Belenkaya 2018]
- Ca2+ (milkclotting activity decrease when the concentration of Ca2+ is higher than 40 mM); Rhizopus microsporus [Sun 2014]
- Diazoacetylnorleucine methyl ester (in presence of Cu2+); Bos taurus [Chang 1974]
- EDTA (10 mM EDTA causes inhibition of 73.8% of the milk-clotting activity); Rhizopus microsporus [Sun 2014]
- iodoacetamide (4 mM iodoacetamide causes inhibition of 7.2% of the milk-clotting activity); Rhizopus microsporus [Sun 2014]
- Ni2+ (introduction of Ni2+ into milk inhibits the coagulation ability of moose chymosin); Alces alces alces [Balabova 2023]
- pepstatin; Bos taurus [McCaman 1985]
- pepstatin (inhibits recombinant and transgenic chymosin less efficiently than the native enzyme); Bos taurus [Starovoitova 2006]
- pepstatin A; Bos taurus [Bansal 2007]
- pepstatin A (complete inhibition at 0.02 mM); Rhizopus microsporus [Sun 2014]
- Sn2+ (28.8% inhibition at 1 mM); Rhizopus microsporus [Sun 2014]

KM:
- Km of kappa-casein related peptides; Bos taurus [Raap 1983]
- Michaelis-Menten kinetics; Alces alces alces [Balabova 2023]
- transgenic and recombinant chymosin do not hydrolyze substrate Abz-A-A-F-F-A-A-p-nitroanilide, Abz-A-A-F-F-N-(2,4-dinitrophenyl)-ethylenediamine and Abz-A-A-F-F-p-nitroanilide; Bos taurus [Starovoitova 2006]
- 0.0018 mM for Abz-A-A-F-F-p-nitroanilide (hydrolysis by calf chymosin); Bos taurus [Starovoitova 2006]
- 0.0018 mM for Abz-A-F-F-A-A-N-(2,4-dinitrophenyl)-ethylenediamine (hydrolysis by calf chymosin); Bos taurus [Starovoitova 2006]
- 0.0021 mM for Abz-A-F-F-A-A-N-(2,4-dinitrophenyl)-ethylenediamine (hydrolysis by recombinant chymosin); Bos taurus [Starovoitova 2006]
- 0.0022 mM for Abz-A-A-F-F-A-N-(2,4-dinitrophenyl)-ethylenediamine (hydrolysis by calf chymosin); Bos taurus [Starovoitova 2006]
- 0.003 mM for Abz-A-A-F-F-N-(2,4-dinitrophenyl)-ethylenediamine (hydrolysis by calf chymosin); Bos taurus [Starovoitova 2006]
- 0.0035 mM for Abz-A-A-F-F-A-N-(2,4-dinitrophenyl)-ethylenediamine (hydrolysis by recombinant chymosin); Bos taurus [Starovoitova 2006]
- 0.004 mM for Abz-A-A-F-F-A-A-p-nitroanilide (hydrolysis by calf chymosin); Bos taurus [Starovoitova 2006]
- 0.00469 mM for kappa-casein (pH 5.65, 35°C, recombinant enzyme); Alces alces alces [Balabova 2023]
- 0.0056 mM for Abz-A-A-F-F-A-A-N-(2,4-dinitrophenyl)-ethylenediamine (hydrolysis by recombinant chymosin); Bos taurus [Starovoitova 2006]
- 0.0056 mM for Abz-A-A-F-F-A-A-N-(2,4-dinitrophenyl)-ethylenediamine (hydrolysis by transgenic chymosin); Bos taurus [Starovoitova 2006]
- 0.007 mM for Abz-A-A-F-F-A-A-N-(2,4-dinitrophenyl)-ethylenediamine (hydrolysis by calf chymosin); Bos taurus [Starovoitova 2006]
- 0.0078 mM for Abz-A-F-F-A-A-N-(2,4-dinitrophenyl)-ethylenediamine (hydrolysis by transgenic chymosin); Bos taurus [Starovoitova 2006]
- 0.01223 mM for kappa-casein; Bubalus bubalis [Vallejo 2008]
- 0.016 mM for NT/NMN 142-151 (hydrolysis of the Phe148 variant (cleavage L147-F148) by D289M/Q298L mutant chymosin); Callithrix jacchus [Kageyama 2004]
- 0.018 mM for Abz-A-A-F-F-A-N-(2,4-dinitrophenyl)-ethylenediamine (hydrolysis by transgenic chymosin); Bos taurus [Starovoitova 2006]
- 0.02 mM for kappa-casein (point mutant G343D); Bos taurus [Williams 1997]
- 0.024 mM for NT/NMN 142-151 (hydrolysis of the Phe148 variant (cleavage F147-R148) by D289M/Q298L mutant chymosin); Callithrix jacchus [Kageyama 2004]
- 0.028 mM for NT/NMN 142-151 (hydrolysis of the Phe148 variant (cleavage F147-R148) by Asp289Met mutant chymosin); Callithrix jacchus [Kageyama 2004]
- 0.029 mM for NT/NMN 142-151 (hydrolysis of the Phe148 variant (cleavage L147-F148) by Gln298Leu mutant chymosin); Callithrix jacchus [Kageyama 2004]
- 0.033 mM for NT/NMN 142-151 (hydrolysis of the Phe148 variant (cleavage F147-R148) by Gln298Leu mutant chymosin); Callithrix jacchus [Kageyama 2004]
- 0.041 mM for AFPLEFFREL (pH 4.0, 37°C); Bos taurus [Kageyama 2010]
- 0.046 mM for NT/NMN 142-151 (hydrolysis of the Glu148 variant by D289M/Q298L mutant chymosin); Callithrix jacchus [Kageyama 2004]
- 0.054 mM for NT/NMN 142-151 (hydrolysis of the Glu148 variant by Asp289Met mutant chymosin); Callithrix jacchus [Kageyama 2004]
- 0.054 mM for NT/NMN 142-151 (hydrolysis of the Phe148 variant (cleavage L147-F148) by Asp289Met mutant chymosin); Callithrix jacchus [Kageyama 2004]
- 0.056 mM for undecapeptide analogue to chymosin sensitive region of camel kappa-casein; Camelus dromedarius [Kappeler 2006]
- 0.059 mM for NT/NMN 142-151 (hydrolysis of the parent peptide by wild type chymosin); Callithrix jacchus [Kageyama 2004]
- 0.062 mM for NT/NMN 142-151 (hydrolysis of the Glu148 variant by Gln298Leu mutant chymosin); Callithrix jacchus [Kageyama 2004]
- 0.065 mM for POm C165-174 (hydrolysis of the Glu171 variant by Asp289Met mutant chymosin); Callithrix jacchus [Kageyama 2004]
- 0.066 mM for kappa-casein; Bos taurus [Azuma 1984]
- 0.072 mM for NT/NMN 142-151 (hydrolysis of the parent peptide by Asp289Met mutant chymosin); Callithrix jacchus [Kageyama 2004]
- 0.077 mM for undecapeptide analogue to chymosin sensitive region of bovine kappa-casein; Camelus dromedarius [Kappeler 2006]
- 0.079 mM for AFPLEFIREL (pH 4.0, 37°C); Bos taurus [Kageyama 2010]
- 0.083 mM for NT/NMN 142-151 (hydrolysis of the Phe148 variant (cleavage L147-F148) by wild type chymosin); Callithrix jacchus [Kageyama 2004]
- 0.087 mM for NT/NMN 142-151 (hydrolysis of the parent peptide by D289M/Q298L mutant chymosin); Callithrix jacchus [Kageyama 2004]
- 0.095 mM for NT/NMN 142-151 (hydrolysis of the parent peptide by Gln298Leu mutant chymosin); Callithrix jacchus [Kageyama 2004]
- 0.105 mM for NT/NMN 142-151 (hydrolysis of the Phe148 variant (cleavage F147-R148) by wild type chymosin); Callithrix jacchus [Kageyama 2004]
- 0.106 mM for kappa-casein; Homo sapiens [Azuma 1984]
- 0.111 mM for NT/NMN 142-151 (hydrolysis of the Glu148 variant by wild type chymosin); Callithrix jacchus [Kageyama 2004]
- 0.114 mM for POm C165-174 (hydrolysis of the Glu171 variant by D289M/Q298L mutant chymosin); Callithrix jacchus [Kageyama 2004]
- 0.134 mM for undecapeptide analogue to chymosin sensitive region of camel kappa casein; Bos taurus [Kappeler 2006]
- 0.165 mM for undecapeptide analogue to chymosin sensitive region of bovine kappa casein; Bos taurus [Kappeler 2006]
- 0.18 mM for AFPLEFKREL (pH 4.0, 37°C); Bos taurus [Kageyama 2010]
- 0.229 mM for POm C165-174 (hydrolysis of the parent peptide by Gln298Leu mutant chymosin); Callithrix jacchus [Kageyama 2004]
- 0.25 mM for POm C165-174 (hydrolysis of the parent peptide by D289M/Q298L mutant chymosin); Callithrix jacchus [Kageyama 2004]
- 0.288 mM for POm C165-174 (hydrolysis of the parent peptide by Asp289Met mutant chymosin); Callithrix jacchus [Kageyama 2004]
- 0.304 mM for POm C165-174 (hydrolysis of the Glu171 variant by wild type chymosin); Callithrix jacchus [Kageyama 2004]
- 0.333 mM for Leu-Ser-Phe(NO2)-Nle-Ala-Leu-O-methyl ester (point mutant G243D); Bos taurus [Williams 1997]
- 0.34 mM for Pro-His-Leu-Ser-Phe-Met-Ala-Ile-O-methyl ester; Bos taurus [Raap 1983]
- 0.375 mM for POm C165-174 (hydrolysis of the parent peptide by wild type chymosin); Callithrix jacchus [Kageyama 2004]
- 0.463 mM for POm C165-174 (hydrolysis of the Glu171 variant by Gln298Leu mutant chymosin); Callithrix jacchus [Kageyama 2004]
- 0.85 mM for Leu-Ser-Phe-Met-Ala-Ile-O-methyl ester; Bos taurus [Raap 1983]
- 0.89 mM for kappa-casein; Bos taurus [Miyoshi 1976]
- 1.11 mM for Leu-Ser-Phe(NO2)-Nle-Ala-Leu-Ome (point mutant A115T); Bos taurus [Williams 1997]
- 3.3 mM for AFPLEFEREL (pH 4.0, 37°C); Bos taurus [Kageyama 2010]
- 6.9 mM for Leu-Ser-Phe-Met-Ala-O-methyl ester; Bos taurus [Raap 1983]
- 8.5 mM for Ser-Phe-Met-Ala-Ile-O-methyl ester; Bos taurus [Raap 1983]

kcat:
- 0.02 s-1 for Abz-A-A-F-F-A-N-(2,4-dinitrophenyl)-ethylenediamine (hydrolysis by transgenic chymosin); Bos taurus [Starovoitova 2006]
- 0.06 s-1 for Abz-A-F-F-A-A-N-(2,4-dinitrophenyl)-ethylenediamine (hydrolysis by transgenic chymosin or recombinat chymosin); Bos taurus [Starovoitova 2006]
- 0.11 s-1 for Abz-A-A-F-F-A-N-(2,4-dinitrophenyl)-ethylenediamine (hydrolysis by recombinant chymosin); Bos taurus [Starovoitova 2006]
- 0.12 s-1 for Abz-A-A-F-F-A-A-N-(2,4-dinitrophenyl)-ethylenediamine (hydrolysis by recombinant chymosin); Bos taurus [Starovoitova 2006]
- 0.14 s-1 for Abz-A-F-F-A-A-N-(2,4-dinitrophenyl)-ethylenediamine (hydrolysis by calf chymosin); Bos taurus [Starovoitova 2006]
- 0.16 s-1 for Abz-A-A-F-F-A-A-N-(2,4-dinitrophenyl)-ethylenediamine (hydrolysis by transgenic chymosin); Bos taurus [Starovoitova 2006]
- 0.27 s-1 for Abz-A-A-F-F-N-(2,4-dinitrophenyl)-ethylenediamine (hydrolysis by calf chymosin); Bos taurus [Starovoitova 2006]
- 0.48 s-1 for Abz-A-A-F-F-p-nitroanilide (hydrolysis by calf chymosin); Bos taurus [Starovoitova 2006]
- 0.8 s-1 for Abz-A-A-F-F-A-N-(2,4-dinitrophenyl)-ethylenediamine (hydrolysis by calf chymosin); Bos taurus [Starovoitova 2006]
- 1.4 s-1 for Abz-A-A-F-F-A-A-p-nitroanilide (hydrolysis by calf chymosin); Bos taurus [Starovoitova 2006]
- 1.6 s-1 for Abz-A-A-F-F-A-A-N-(2,4-dinitrophenyl)-ethylenediamine (hydrolysis by calf chymosin); Bos taurus [Starovoitova 2006]
- 101 s-1 for POm C165-174 (hydrolysis of the parent peptide by Asp289Met mutant chymosin); Callithrix jacchus [Kageyama 2004]
- 11.7 s-1 for undecapeptide analogue to chymosin sensitive region of bovine kappa-casein; Camelus dromedarius [Kappeler 2006]
- 12 s-1 for NT/NMN 142-151 (hydrolysis of the Phe148 variant (cleavage L147-F148) by Gln298Leu mutant chymosin); Callithrix jacchus [Kageyama 2004]
- 12 s-1 for POm C165-174 (hydrolysis of the Glu171 variant by D289M/Q298L mutant chymosin); Callithrix jacchus [Kageyama 2004]
- 14 s-1 for POm C165-174 (hydrolysis of the Glu171 variant by Asp289Met mutant chymosin); Callithrix jacchus [Kageyama 2004]
- 16 s-1 for NT/NMN 142-151 (hydrolysis of the Phe148 variant (cleavage L147-F148) by D289M/Q298L mutant chymosin); Callithrix jacchus [Kageyama 2004]
- 17 s-1 for NT/NMN 142-151 (hydrolysis of the Glu148 variant by Gln298Leu mutant chymosin); Callithrix jacchus [Kageyama 2004]
- 17 s-1 for NT/NMN 142-151 (hydrolysis of the Phe148 variant (cleavage F147-R148) by D289M/Q298L mutant chymosin); Callithrix jacchus [Kageyama 2004]
- 191 s-1 for NT/NMN 142-151 (hydrolysis of the Phe148 variant (cleavage F147-R148) by wild type chymosin); Callithrix jacchus [Kageyama 2004]
- 2-8 s-1 for NT/NMN 142-151 (hydrolysis of the Phe148 variant (cleavage L147-F148) by wild type chymosin); Callithrix jacchus [Kageyama 2004]
- 219 s-1 for POm C165-174 (hydrolysis of the parent peptide by wild type chymosin); Callithrix jacchus [Kageyama 2004]
- 22 s-1 for NT/NMN 142-151 (hydrolysis of the Glu148 variant by D289M/Q298L mutant chymosin); Callithrix jacchus [Kageyama 2004]
- 2600 s-1 for AFPLEFEREL (pH 4.0, 37°C); Bos taurus [Kageyama 2010]
- 27 s-1 for NT/NMN 142-151 (hydrolysis of the parent peptide by D289M/Q298L mutant chymosin); Callithrix jacchus [Kageyama 2004]
- 29 s-1 for AFPLEFKREL (pH 4.0, 37°C); Bos taurus [Kageyama 2010]
- 290 s-1 for AFPLEFFREL (pH 4.0, 37°C); Bos taurus [Kageyama 2010]
- 30 s-1 for NT/NMN 142-151 (hydrolysis of the parent peptide by Gln298Leu mutant chymosin); Callithrix jacchus [Kageyama 2004]
- 32 s-1 for NT/NMN 142-151 (hydrolysis of the Glu148 variant by Asp289Met mutant chymosin); Callithrix jacchus [Kageyama 2004]
- 35 s-1 for NT/NMN 142-151 (hydrolysis of the parent peptide by Asp289Met mutant chymosin); Callithrix jacchus [Kageyama 2004]
- 39 s-1 for NT/NMN 142-151 (hydrolysis of the Phe148 variant (cleavage L147-F148) by Asp289Met mutant chymosin); Callithrix jacchus [Kageyama 2004]
- 4.3 s-1 for undecapeptide analogue to chymosin sensitive region of camel kappa casein; Bos taurus [Kappeler 2006]
- 41 s-1 for NT/NMN 142-151 (hydrolysis of the parent peptide by wild type chymosin); Callithrix jacchus [Kageyama 2004]
- 42 s-1 for NT/NMN 142-151 (hydrolysis of the Phe148 variant (cleavage F147-R148) by Asp289Met mutant chymosin); Callithrix jacchus [Kageyama 2004]
- 427 s-1 for AFPLEFIREL (pH 4.0, 37°C); Bos taurus [Kageyama 2010]
- 43 s-1 for POm C165-174 (hydrolysis of the parent peptide by D289M/Q298L mutant chymosin); Callithrix jacchus [Kageyama 2004]
- 44.3 s-1 for undecapeptide analogue to chymosin sensitive region of bovine kappa casein; Bos taurus [Kappeler 2006]
- 46 s-1 for NT/NMN 142-151 (hydrolysis of the Glu148 variant by wild type chymosin); Callithrix jacchus [Kageyama 2004]
- 49 s-1 for NT/NMN 142-151 (hydrolysis of the Phe148 variant (cleavage F147-R148) by Gln298Leu mutant chymosin); Callithrix jacchus [Kageyama 2004]
- 5.1 s-1 for undecapeptide analogue to chymosin sensitive region of camel kappa-casein; Camelus dromedarius [Kappeler 2006]
- 52 s-1 for POm C165-174 (hydrolysis of the Glu171 variant by Gln298Leu mutant chymosin); Callithrix jacchus [Kageyama 2004]
- 63 s-1 for POm C165-174 (hydrolysis of the Glu171 variant by wild type chymosin); Callithrix jacchus [Kageyama 2004]
- 90 s-1 for POm C165-174 (hydrolysis of the parent peptide by Gln298Leu mutant chymosin); Callithrix jacchus [Kageyama 2004]
- 98.69 s-1 for kappa-casein (pH 5.65, 35°C, recombinant enzyme); Alces alces alces [Balabova 2023]

kcat/KM:
- 160 mM-1 s-1 for AFPLEFKREL (pH 4.0, 37°C); Bos taurus [Kageyama 2010]
- 21042.6 mM-1 s-1 for kappa-casein (pH 5.65, 35°C, recombinant enzyme); Alces alces alces [Balabova 2023]
- 5400 mM-1 s-1 for AFPLEFIREL (pH 4.0, 37°C); Bos taurus [Kageyama 2010]
- 7100 mM-1 s-1 for AFPLEFFREL (pH 4.0, 37°C); Bos taurus [Kageyama 2010]
- 790 mM-1 s-1 for AFPLEFEREL (pH 4.0, 37°C); Bos taurus [Kageyama 2010]

Specific activity:
- the crude recombinant chymosin has a milk-clotting activity of 86 AU/ml, purified genetically engineered moose chymosin has a specific milk-clotting activity of 15768 AU/mg; Alces alces alces [Balabova 2023]
- 1.987 µmol/min/mg (crude enzyme, in 50 mM acetate buffer (pH 5.6) at 37°C); Rhizopus microsporus [Sun 2014]
- 7.272 µmol/min/mg (after 33.2fold purification, in 50 mM acetate buffer (pH 5.6) at 37°C); Rhizopus microsporus [Sun 2014]

Function:
- physiological function (chymosin, an aspartic protease, is the main enzymatic component of calf rennet); Bos taurus [Kumar 2010]

Localisation:
- rennet from abomasal tissue from a local indigenous breed; Bos taurus [Moschopoulou 2006]
- extracellular; Alces alces alces [Balabova 2023]

Source tissue:
- abdomen (enzyme extracted from abdomasal tissue of 15 days old kid); Capra hircus [Kumar 2006]
- abomasum; Bos taurus, Camelus dromedarius, Bubalus bubalis, Capra hircus [Malak 1996, Zayas 1987, Kappeler 2006, Starovoitova 2006, Vallejo 2008, Eskandari 2012]
- commercial preparation; Bos taurus [Kageyama 2010]
- epithelial cell; Camelus dromedarius [Kappeler 2006]
- gastric mucosa; Felis catus [Jensen 1982]
- milk; Bos taurus [Huppertz 2006]
- milk (transgenic sheep milk); Bos taurus [Starovoitova 2006]
- mucosa; Camelus dromedarius [Kappeler 2006]
- rumen; Bos taurus [Wei 2016]
- stomach; Bos taurus, Sus scrofa, Capra hircus [Kleinert 1988, Foltmann 1970, Houen 1996, Eskandari 2012, Ansari 2016, Ulusu 2016]
- stomach (produced in the fourth stomach of milk fed ruminants as inactive precursor prochymosin); Capra hircus [Kumar 2006]
- stomach (the enzyme is secreted in the fourth stomach of newborn ruminants); Bos grunniens [Ersoez 2019]

Post-translational modification:
- insertion of a glycosylation site (S351T), glycosylation has significant inhibitory effect but this can be circumvented by deglycosylation with endoglucosidase H; Bos taurus [van den Brink 2006]
- glycoprotein; Bos taurus, Camelus dromedarius [Jensen 2015, Wang 2015]
- glycoprotein (12% glycosylated, oligomannoside attached covalently); Rhizomucor pusillus [Beldarrain 2000]
- glycoprotein (doubly glycosylated camel chymosin has slightly higher catalytic efficiency); Camelus dromedarius [Jensen 2015]
- glycoprotein (glycosylation at Asn291 significantly decreases enzyme activity); Bos taurus, Camelus dromedarius [Langholm Jensen 2013]
- glycoprotein (the preproenzyme has 2 glycosylation sites at N310Q and N349Q); Bos grunniens [Ersoez 2019]
- proteolytic modification (zymogen activation takes place in an acidic environment involving cleavage of the N-terminal 42-residue propeptide that blocks the enzyme active site. As a result, prochymosin is transformed into the active enzyme, chymosin (Chn)); Alces alces alces [Balabova 2023]

Variants:
- Asp289Met mutant, Gln298Leu mutant, hydrolytic activity toward peptides having Lys at P'1 decreases significantly, mainly because of a decrease in the turnover values; Callithrix jacchus [Kageyama 2004]
- moose recombinant chymosin with a milk-clotting activity of 86 AU/ml is synthesized in the Kluyveromyces lactis expression system; Alces alces alces [Balabova 2023]
- the loss of the first three residues of camel chymosin significantly decreases enzyme activity; Camelus dromedarius [Langholm Jensen 2013]
- A115T (reduction of Km compared to wild-type); Bos taurus [Williams 1997]
- D289M/Q298L (decreased hydrolytic activity); Callithrix jacchus [Kageyama 2004]
- D304A (pH optima shift); Bos taurus [Mantafounis 1990]
- D304A/T218A; Bos taurus [Pitts 1993]
- D304A/T218A (double mutant, substrate-specificity-pocket variant); Bos taurus [Pitts 1991]
- G243D (increase of Km compared to wild-type); Bos taurus [Williams 1997]
- G244D (pH optima shift); Bos taurus [Mantafounis 1990]
- Q288K; Bos taurus [Pitts 1991]
- S351T (insertion of a glycosylation site in the linker region between chymosin and glucoamylase, strongly improves enzyme secretion); Bos taurus [van den Brink 2006]
- T218A (pH optima shift); Bos taurus [Pitts 1991, Pitts 1993, Mantafounis 1990]

Subunits:
- ? * 36000, SDS-PAGE; Bos taurus [Malak 1996]
- ? * 36000, SDS-PAGE, similar enzyme; Felis catus [Jensen 1982]
- x * 35600, active enzyme, calculated from amino acid sequence; Bos taurus [Ulusu 2016]
- x * 35682, mature enzyme, calculated from amino acid sequence; Bos grunniens [Ersoez 2019]
- x * 36000, SDS-PAGE; Capra hircus [Kumar 2006]
- x * 36000, SDS-PAGE, recombinant chymosin; Bubalus bubalis [Vallejo 2008]
- x * 36000, mature enzyme, SDS-PAGE; Capra hircus [Liu 2017]
- x * 37000, SDS-PAGE; Rhizopus microsporus [Sun 2014]
- x * 40000, SDS-PAGE; Bos taurus [Noseda 2014]
- x * 40000, active chymosin, SDS-PAGE; Camelus dromedarius [Wang 2015]
- x * 40506, proenzyme, calculated from amino acid sequence; Bos grunniens [Ersoez 2019]
- x * 40777, proenzyme, calculated from amino acid sequence; Bos taurus [Ulusu 2016]
- x * 41300, recombinant proenzyme, SDS-PAGE; Bos taurus [Wei 2016]
- x * 42000, deglycosylated recombinant enzyme, SDS-PAGE; Camelus dromedarius [Wang 2015]
- x * 42000, proenzyme, SDS-PAGE; Capra hircus [Liu 2017]
- x * 42208, preproenzyme, calculated from amino acid sequence; Bos grunniens [Ersoez 2019]
- x * 44000, SDS-PAGE; Rhizomucor pusillus [Beldarrain 2000]
- x * 45000, glycosylated recombinant enzyme, SDS-PAGE; Camelus dromedarius [Wang 2015]
- x * 48756, Tol-A-III-chymosin fusion protein, calculated from amino acid sequence; Bos taurus [Ulusu 2016]
- x * about 40000, mass spectrometry; Bos taurus, Camelus dromedarius [Langholm Jensen 2013]
- x * 41000, SDS-PAGE; Capra hircus [Tyagi 2016]
- x * 42000, recombinant enzyme, SDS-PAGE; Capra hircus [Eskandari 2012]

References:
[Malak 1996] Malak, C.A.A.; El Adab, I.F.G.A.; Vukashinovic, V.; Zalunin, I.A.; Timokhina, E.A.; Lavrenova, G.I.; Stepanov, V.M. Buffalo (Bos buffali L.) chymosin purification and properties (1996), Comp. Biochem. Physiol. B, 113, 57-62.
[Gustchina 1996] Gustchina, E.; Rumsh, L.; Ginodman, L.; Majer, P.; Andreeva, N. Post X-ray crystallographic studies of chymosin: the existence of two structural forms and the regulation of activity by the interaction with the histidine-proline cluster of kappa-casein (1996), FEBS Lett., 379, 60-62.
[Kleinert 1988] Kleinert, T.; Lange, I.; Roesicke, B.; Honig, A.; Schleusener, R. Characterization and preparation of chymosin from calf rennet samples by means of isoelectric focusing (1988), Acta Biotechnol., 8, 367-375.
[Zayas 1987] Zayas, J.F. Properties and quality characteristics of rennin extracted by ultrasound (1987), Biotechnol. Bioeng., 29, 969-975.
[Kawaguchi 1987] Kawaguchi, Y.; Kosugi, S.; Sasaki, K.; Uozumi, T.; Beppu, T. Production of chymosin in Escherichia coli cells and its enzymatic properties (1987), Agric. Biol. Chem., 51, 1871-1877.
[McCaman 1985] McCaman, M.T.; Andrews, W.H.; Files, J.G. Enzymatic properties and processing of bovine prochymosin synthezised in Escherichia coli (1985), J. Biotechnol., 2, 177-190.
[Raap 1983] Raap, J.; Kerling, K.E.T.; Vreeman, H.J.; Visser, S. Peptide substrates for chymosin (rennin): conformational studies of kappa-casein and some kappa-casein-related oligopeptides by circular dichroism and secondary structure prediction (1983), Arch. Biochem. Biophys., 221, 117-124.
[Jensen 1982] Jensen, T.; Axelsen, N.H.; Foltmann, B. Isolation and partial characterization of prochymosin and chymosin from cat (1982), Biochim. Biophys. Acta, 705, 249-256.
[Miyoshi 1976] Miyoshi, M.; Yoon, C.H.; Ibuki, F.; Kanamori, M. The characterization of rennin action on kappa-casein using CM-cellulose (1976), Agric. Biol. Chem., 40, 347-352.
[Chang 1974] Chang, W.J.; Takahashi, K. The structure and function of acid proteases. III. Isolation and characterization of the active-site peptides from bovine rennin (1974), J. Biochem., 76, 467-474.
[Williams 1997] Williams, M.G.; Wilsher, J.; Nugent, P.; Mills, A.; Dhanaraj, V.; Fabry, M.; Sedlacek, J.; Uusitalo, J.M.; Penttila, M.E.; Pitts, J.E.; Blundell, T.L. Mutagenesis, biochemical characterization and X-ray structural analysis of point mutants of bovine chymosin (1997), Protein Eng., 10, 991-997.
[Akaeda 1971] Akaeda, H.; Miura, H.; Mikami, M. Studies on the rennin inhibitor in serum Part II: Inhibiting action on rennin coagulation by alpha2-macroglobulin (1971), Nippon Nogeikagaku Kaishi, 45, 449.
[Foltmann 1970] Foltmann, B. Prochymosin and chymosin (prorennin and rennin) (1970), Methods Enzymol., 19, 421-436.
[Azuma 1984] Azuma, N.; Kaminogawa, S.; Yamauchi, K. Properties of glycomacropeptide and para-kappa-casein derived from human kappa-casein and comparison of human and bovine kappa-casein as to susceptibility to chymosin and pepsin (1984), Agric. Biol. Chem., 48, 2025-2031.
[Houen 1996] Houen, G.; Madsen, M.T.; Harlow, K.W.; Lonblad, P.; Foltmann, B. The primary structure and enzymic properties of porcine prochymosin and chymosin (1996), Int. J. Biochem. Cell Biol., 28, 667-675.
[Pitts 1991] Pitts, J.E.; Quinn, D.; Uusitalo, J.; Penttilae, M. Protein engineering of chymosin and expression in Trichoderma reesei (1991), Food Biotechnol., 19, 663-666.
[Pitts 1993] Pitts, J.E.; Uusitalo, J.M.; Mantafounis, D.; Nugent, P.G.; Quinn, D.D.; Orprayoon, P.; Penttilae, M.E. Expression and characterisation of chymosin pH optima mutants produced in Trichoderma reesei (1993), J. Biotechnol., 28, 69-83.
[Mantafounis 1990] Mantafounis, D.; Pitts, J. Protein engineering of chymosin; modification of the optimum pH of enzyme catalysis (1990), Protein Eng., 3, 605-609.
[Beldarrain 2000] Beldarrain, A.; Acosta, N.; Montesinos, R.; Mata, M.; Cremata, J. Characterization of Mucor pusillus rennin expressed in Pichia pastoris: enzymic, spectroscopic and calorimetric studies (2000), Biotechnol. Appl. Biochem., 31, 77-84.
[Kappeler 2006] Kappeler, S.R.; van den Brink, H.J.; Rahbek-Nielsen, H.; Farah, Z.; Puhan, Z.; Hansen, E.B.; Johansen, E. Characterization of recombinant camel chymosin reveals superior properties for the coagulation of bovine and camel milk (2006), Biochem. Biophys. Res. Commun., 342, 647-654.
[Kageyama 2004] Kageyama, T. Role of S1 loop residues in the substrate specificities of pepsin A and chymosin (2004), Biochemistry, 43, 15122-15130.
[Starovoitova 2006] Starovoitova, V.V.; Velichko, T.I.; Baratova, L.A.; Filippova, I.Y.; Lavrenova, G.I. A comparative study of functional properties of calf chymosin and its recombinant forms (2006), Biochemistry (Moscow), 71, 320-324.
[Huppertz 2006] Huppertz, T.; Uniacke, T.; Kelly, A.L.; Fox, P.F. Inhibition of the proteolytic activity of indigenous plasmin or exogenous chymosin and pepsin in bovine milk by blood serum (2006), Int. dairy J., 16, 691-696.
[Moschopoulou 2006] Moschopoulou, E.E.; Kandarakis, I.G.; Alichanidis, E.; Anifantakis, E.M. Purification and characterization of chymosin and pepsin from kid (2006), J. Dairy Res., 73, 49-57.
[Kumar 2006] Kumar, A.; Sharma, J.; Mohanty, A.K.; Grover, S.; Batish, V.K. Purification and characterization of milk clotting enzyme from goat (Capra hircus) (2006), Comp. Biochem. Physiol. B, 145, 108-113.
[Bansal 2007] Bansal, N.; Fox, P.F.; McSweeney, P.L. Aggregation of rennet-altered casein micelles at low temperatures (2007), J. Agric. Food Chem., 55, 3120-3126.
[van den Brink 2006] van den Brink, H.J.; Petersen, S.G.; Rahbek-Nielsen, H.; Hellmuth, K.; Harboe, M. Increased production of chymosin by glycosylation (2006), J. Biotechnol., 125, 304-310.
[Vallejo 2008] Vallejo, J.A.; Ageitos, J.M.; Poza, M.; Villa, T.G. Cloning and expression of buffalo active chymosin in Pichia pastoris (2008), J. Agric. Food Chem., 56, 10606-10610.
[Kumar 2010] Kumar, A.; Grover, S.; Sharma, J.; Batish, V.K. Chymosin and other milk coagulants: sources and biotechnological interventions (2010), Crit. Rev. Biotechnol., 30, 243-258.
[Kageyama 2010] Kageyama, H.; Ueda, H.; Tezuka, T.; Ogasawara, A.; Narita, Y.; Kageyama, T.; Ichinose, M. Differences in the P1' substrate specificities of pepsin A and chymosin (2010), J. Biochem., 147, 167-174.
[Langholm Jensen 2013] Langholm Jensen, J.; Molgaard, A.; Navarro Poulsen, J.C.; Harboe, M.K.; Simonsen, J.B.; Lorentzen, A.M.; Hjerno, K.; van den Brink, J.M.; Qvist, K.B.; Larsen, S. Camel and bovine chymosin: the relationship between their structures and cheese-making properties (2013), Acta Crystallogr. Sect. D, 69, 901-913.
[Sun 2014] Sun, Q.; Wang, X.P.; Yan, Q.J.; Chen, W.; Jiang, Z.Q. Purification and characterization of a chymosin from Rhizopus microsporus var. rhizopodiformis (2014), Appl. Biochem. Biotechnol., 174, 174-185.
[Eskandari 2012] Eskandari, M.; Hosseini, A.; Alasvand Zarasvand, S.; Aminlari, M. Cloning, expression, purification and refolding of caprine prochymosin (2012), Food Biotechnol., 26, 143-153.
[Jensen 2015] Jensen, J.L.; Jacobsen, J.; Moss, M.L.; Rasmussen, F.; Qvist, K.B.; Larsen, S.; van den Brink, J.M. The function of the milk-clotting enzymes bovine and camel chymosin studied by a fluorescence resonance energy transfer assay (2015), J. Dairy Sci., 98, 2853-2860.
[Noseda 2014] Noseda, D.G.; Blasco, M.; Recupero, M.; Galvagno, M.A. Bioprocess and downstream optimization of recombinant bovine chymosin B in Pichia (Komagataella) pastoris under methanol-inducible AOXI promoter (2014), Protein Expr. Purif., 104, 85-91.
[Wang 2015] Wang, N.; Wang, K.Y.; Li, G.; Guo, W.; Liu, D. Expression and characterization of camel chymosin in Pichia pastoris (2015), Protein Expr. Purif., 111, 75-81.
[Belenkaya 2018] Belenkaya, S.; Rudometov, A.; Shcherbakov, D.; Balabova, D.; Kriger, A.; Belov, A.; Koval, A.; Elchaninov, V. Biochemical properties of recombinant chymosin in alpaca (Vicugna pacos L.) (2018), Appl. Biochem. Microbiol., 54, 569-576 .
[Wei 2016] Wei, Z.Y.; Zhang, Y.Y.; Wang, Y.P.; Fan, M.X.; Zhong, X.F.; Xu, N.; Lin, F.; Xing, S.C. Production of bioactive recombinant bovine chymosin in tobacco plants (2016), Int. J. Mol. Sci., 17, E624 .
[Ansari 2016] Ansari, S.M.; Coletta, A.; Kirkeby Skeby, K.; Sorensen, J.; Schiott, B.; Palmer, D.S. Allosteric-activation mechanism of bovine chymosin revealed by bias-exchange metadynamics and molecular dynamics simulations (2016), J. Phys. Chem. B, 120, 10453-10462 .
[Tyagi 2016] Tyagi, A.; Kumar, A.; Yadav, A.; Chandola Saklani, A.; Grover, S.; Batish, V. Functional expression of recombinant goat chymosin in Pichia pastoris bioreactor cultures A commercially viable alternate (2016), LWT-Food Sci. Technol., 69, 217-224 .
[Ulusu 2016] Ulusu, Y.; Sentuerk, S.B.; Kudug, H.; Goekce, I. Expression, purification, and characterization of bovine chymosin enzyme using an inducible pTOLT system (2016), Prep. Biochem. Biotechnol., 46, 596-601 .
[Liu 2017] Liu, W.G.; Wang, Y.P.; Zhang, Z.J.; Wang, M.; Lv, Q.X.; Liu, H.W.; Meng, L.C.; Lu, M. Generation and characterization of caprine chymosin in corn seed (2017), Protein Expr. Purif., 135, 78-82 .
[Ersoez 2019] Ersoez, F.; Inan, M. Large-scale production of yak (Bos grunniens) chymosin A in Pichia pastoris (2019), Protein Expr. Purif., 154, 126-133 .
[Balabova 2023] Balabova, D.V.; Belash, E.A.; Belenkaya, S.V.; Shcherbakov, D.N.; Belov, A.N.; Koval, A.D.; Mironova, A.V.; Bondar, A.A.; Volosnikova, E.A.; Arkhipov, S.G.; Sokolova, O.O.; Chirkova, V.Y.; Elchaninov, V.V. Biochemical properties of a promising milk-clotting enzyme, moose (Alces alces) recombinant chymosin (2023), Foods, 12, 3772.